# References for The Diamide-mdiated Chloride Transporter (D-CT) Family (TC 2.B.108)

Santacroce, P.V., J.T. Davis, M.E. Light, P.A. Gale, J.C. Iglesias-Sanchez, P. Prados, and R. Quesada. (2007). Conformational control of transmembrane Cl- transport. J. Am. Chem. Soc. 129: 1886-1887.